A human disease entry

[Genes]
  PSAT1 (phosphoserine aminotransferase 1)

[Pathways]
  Biosynthesis of amino acids (hsa01230)
  Glycine, serine and threonine metabolism (hsa00260)
  Vitamin B6 metabolism (hsa00750)

[Networks]
  Glycine, serine and arginine metabolism (nt06033)

The disease described above: Phosphoserine aminotransferase deficiency
KEGG disease H01082
Category: Inherited metabolic disorder

Phosphoserine aminotransferase (PSAT) deficiency is a disorder of serine biosynthesis characterized biochemically by low plasma and CSF concentrations of serine and glycine and clinically by intractable seizures, acquired microcephaly, hypertonia, and psychomotor retardation. The biochemical and clinical features of PSAT deficiency shared some of the features of 3-PGDH deficiency. Mutations in the PSAT1 gene have been identified.

[Classification]
  Human diseases in ICD-11 classification > 05 Endocrine, nutritional or metabolic diseases > Metabolic disorders > Inborn errors of metabolism > 5C50  Inborn errors of amino acid or other organic acid metabolism
  Pathway-based classification of diseases > Amino acid metabolism > nt06033  Glycine, serine and arginine metabolism

[Cross-references]
  ICD-11: 5C50.6
  MeSH: C567032
  OMIM: 610992

[References]
  Hart CE et al. Phosphoserine aminotransferase deficiency: a novel disorder of the serine biosynthesis pathway. Am J Hum Genet 80:931-7 (2007) doi:10.1086/517888
  Tabatabaie L et al. L-serine synthesis in the central nervous system: a review on serine deficiency disorders. Mol Genet Metab 99:256-62 (2010) doi:10.1016/j.ymgme.2009.10.012
